A human gene variant entry

Variations:
* mutations; OmimVar: 607568

Networks:
* Cobalamin transport and metabolism (nt06538)

Diseases:
* Methylmalonic aciduria (H00174)

The variant described above: MMAB deficiency
KEGG variant 326625v1, Homo sapiens
Type: Loss of function
Gene: MMAB  metabolism of cobalamin associated B

References:
* Forny P et al. Spectrum and characterization of bi-allelic variants in MMAB causing cblB-type methylmalonic aciduria. Hum Genet 141:1253-1267 (2022) PMID:34796408
